Pyruvate fermentation to lactate in Borrelia turicatae (strain 91E135)

Class: Fermentation

Sub-pathway: (S)-lactate from pyruvate
Step 1 of 1: L-lactate dehydrogenase, gene ldh (BT0087), UniProt A1QYN6, EC 1.1.1.27
  (S)-lactate + NAD(+) = pyruvate + NADH + H(+) [RHEA:23444]
  Regulation: Allosterically activated by fructose 1,6-bisphosphate (FBP).
  Location: Cytoplasm
  Function: Catalyzes the conversion of lactate to pyruvate.
  Evidence for the pathway: by sequence model
